Reaction: Sulphate-conjugate of thiomethyl-acetaminophen (MNXM1094145) + adenosine 3',5'-bisphosphate (MNXM1103458) = 3'-phosphoadenylyl sulfate (MNXM1104555) + Thiomethyl-conjugate-acetaminophen (MNXM744920)
Not balanced or not checked.
Compounds:
- Sulphate-conjugate of thiomethyl-acetaminophen (MNXM1094145; biggM:stacmp)
- adenosine 3',5'-bisphosphate (MNXM1103458; chebi:58343), C10H11N5O10P2, charge -4, SMILES NC1=NC=NC2=C1N=CN2[C@@H]1O[C@H](COP(=O)([O-])[O-])[C@@H](OP(=O)([O-])[O-])[C@H]1O
- 3'-phosphoadenylyl sulfate (MNXM1104555; chebi:58339), C10H11N5O13P2S, charge -4, SMILES NC1=NC=NC2=C1N=CN2[C@@H]1O[C@H](COP(=O)([O-])OS(=O)(=O)[O-])[C@@H](OP(=O)([O-])[O-])[C@H]1O
- Thiomethyl-conjugate-acetaminophen (MNXM744920; biggM:tmacmp), C9H11NO2S, charge 0, SMILES CSC1=C(O)C=CC(NC(C)=O)=C1

The same reaction in each source database:
- BiGG: H+ + Adenosine 3',5'-bisphosphate + Sulphate-conjugate of thiomethyl-acetaminophen = 3'-Phosphoadenylyl sulfate + Thiomethyl-conjugate-acetaminophen

Names: Sulphation of thiomethyl-acetaminophen conjugate in hepatocytes

Source identifiers: BiGG STACMPhc
MetaNetX MNXR162782
